# 6-deoxy-6-sulfo-D-gluconate dehydratase
EC 4.2.1.162
Class: Lyases > Carbon-oxygen lyases > Hydro-lyases
Systematic name: 6-deoxy-6-sulfo-D-gluconate hydro-lyase (2-dehydro-3,6-dideoxy-6-sulfo-D-gluconate-forming)
Also called: SG dehydratase

[Reaction]
  6-deoxy-6-sulfo-D-gluconate = 2-dehydro-3,6-dideoxy-6-sulfo-D-gluconate + H2O

[Reactions in KEGG]
  6-Deoxy-6-sulfo-D-gluconate <=> 2-Dehydro-3,6-dideoxy-6-sulfo-D-gluconate + H2O (R11214)

[Substrates]
  6-deoxy-6-sulfo-D-gluconate

[Products]
  2-dehydro-3,6-dideoxy-6-sulfo-D-gluconate; H2O

[Comment]
  The enzyme, characterized from the bacterium Pseudomonas putida SQ1, participates in a sulfoquinovose degradation pathway.

[Orthologs]
  6-deoxy-6-sulfo-D-gluconate dehydratase (K28633)

[History]
  EC 4.2.1.162 created 2016

[References]
  Felux AK et al. Entner-Doudoroff pathway for sulfoquinovose degradation in Pseudomonas putida SQ1. Proc Natl Acad Sci U S A 112:E4298-305 (2015) PMID:26195800
